glycine betaine biosynthesis III (plants) (MetaCyc pathway; reactions matched in BKMS-react)

- choline monooxygenase (EC 1.14.15.7) [Arabidopsis thaliana At4g29890]: choline + O2 + reduced ferredoxin + 2 H+ = betaine aldehyde hydrate + H2O + oxidized ferredoxin
   note: natural substrates, generic, protein
   ids: KEGG R05739; MetaCyc RXN1F-357; BRENDA BR29154
- no enzyme assigned: betaine aldehyde hydrate = betaine aldehyde + H2O
   note: natural substrates
   ids: MetaCyc RXN-6268
- aminobutyraldehyde dehydrogenase (EC 1.2.1.19) [Homo sapiens ALDH1A1, ALDH9A1, ALDH2; Mus musculus Aldh1a1, Aldh9a1, Aldh2; Escherichia coli K-12 patD, puuC; Arabidopsis thaliana ALDH10A8, ALDH10A9]; glycolaldehyde dehydrogenase (EC 1.2.1.21) [Escherichia coli K-12 aldA]; succinate-semialdehyde dehydrogenase (NAD+) (EC 1.2.1.24) [Homo sapiens ALDH2, ALDH5A1; Mus musculus Aldh2, Aldh5a1; Escherichia coli K-12 puuC; Arabidopsis thaliana ALDH5F1]; aldehyde dehydrogenase (NAD+) (EC 1.2.1.3) [Homo sapiens ALDH1A1, ALDH1B1, ALDH3A2, ALDH3B2, ALDH7A1, ALDH9A1, ALDH2; Mus musculus Aldh1a1, Aldh1a7, Aldh1b1, Aldh3a2, Aldh3b2, Aldh3b3, Aldh7a1, Aldh9a1, Aldh2; Saccharomyces cerevisiae S288C ALD2, ALD3, HFD1; Arabidopsis thaliana ALDH22A1, ALDH2B4, ALDH2B7, ALDH2C4, ALDH3F1, ALDH3H1, ALDH3I1, ALDH7B4; Bacillus subtilis subsp. subtilis str. 168 ywdH, aldX, dhaS, aldY]; 4-trimethylammoniobutyraldehyde dehydrogenase (EC 1.2.1.47) [Homo sapiens ALDH9A1; Mus musculus Aldh9a1; Arabidopsis thaliana ALDH10A8, ALDH10A9]; betaine-aldehyde dehydrogenase (EC 1.2.1.8) [Homo sapiens ALDH7A1; Mus musculus Aldh7a1; Escherichia coli K-12 betA, betB; Arabidopsis thaliana ALDH10A8, ALDH10A9; Bacillus subtilis subsp. subtilis str. 168 gbsA]: betaine aldehyde + NAD+ + H2O = betaine + NADH + 2 H+
   note: natural substrates
   ids: KEGG R02565; MetaCyc BADH-RXN; SABIO-RK 2478; BRENDA BR36784
Gene names in square brackets are Swiss-Prot proteins with that EC number.